Complex: Anaphase-promoting complex
Organism: Drosophila melanogaster
Complex Portal accession: CPX-2728
Also called: Cyclosome complex; APC-Cdc20 complex

APC, a key regulator of cell cycle progression, is a conserved E3 ubiqutin ligase which facilitates multiubiqutination of cell cycle proteins, including cyclins, so marking them for proteasomal destruction. Generally believed that APC acts as a scaffold that brings E2 enzymes and substrates into close proximity. APC activity is required for metaphase-anaphase transition, mitotic exit, G1 phase and DNA replication. Acts by mediating the ubiquitination and subsequent degradation of target proteins.

Gene Ontology: protein ubiquitination (GO:0016567); ubiquitin protein ligase activity (GO:0061630); regulation of mitotic cell cycle (GO:0007346); anaphase-promoting complex (GO:0005680); anaphase-promoting complex-dependent catabolic process (GO:0031145)

Components:
fzy (UniProt Q24044)
lmgA (UniProt Q7KA43)
Cdc23 (UniProt Q9I7L8)
APC10 (Anaphase-promoting complex subunit 10, UniProt Q9V831)
Cdc16 (UniProt Q9VCN6)
Cdc27 (UniProt Q9VS37)
shtd (UniProt Q9VXV3)
ida (UniProt Q9VZL2)
mr (UniProt Q9W1E5)
APC4 (UniProt Q9W395)
APC7 (UniProt Q9W3Y6)
fzr (UniProt Q9W4H9)

EC: 6.3.2
Evidence: biological system reconstruction evidence based on inference from background scientific knowledge used in manual assertion (ECO:0005547)
References: PMID 12208841, PMID 17878237